MNXR185794: reaction in the MetaNetX namespace

Reaction: 1,5-anhydro-D-fructose (MNXM1060) + D-glucose (MNXM1364061) = 1-4-alpha-D-Glucan (MNXM733516)
Not balanced or not checked.

The same reaction in each source database:
- ModelSEED rxn44559: 1-4-alpha-D-Glucan = D-Glucose + 1,5-Anhydro-D-fructose
